# U4/U6.U5 tri-snRNP-associated protein 1
KEGG ortholog K11984
Symbol: SART1, HAF, SNU66

Pathways
Spliceosome (map03040)

Functional classification
KEGG Orthology (KO) > Brite Hierarchies > Protein families: genetic information processing > Spliceosome
KEGG Orthology (KO) > Brite Hierarchies > Protein families: genetic information processing > Ubiquitin system
Spliceosome > Complex B > U4/U6.U5 tri-snRNP components > U4/U6.U5 tri-snRNP specific factors
Ubiquitin system > Ubiquitin ligases (E3) > Single Ring-finger type E3 > Other single Ring-finger type E3

Genes in model organisms
Homo sapiens (human): SART1
Mus musculus (house mouse): Sart1
Drosophila melanogaster (fruit fly): CG6686
Caenorhabditis elegans (nematode): snu-66
Saccharomyces cerevisiae (budding yeast): SNU66
Arabidopsis thaliana (thale cress): AT3G14700, DOT2
Rattus norvegicus (rat): Sart1
Danio rerio (zebrafish): sart1
Schizosaccharomyces pombe (fission yeast): snu66
Oryza sativa japonica (Japanese rice): 4329455

References
Makarova OV et al. The 65 and 110 kDa SR-related proteins of the U4/U6.U5 tri-snRNP are essential for the assembly of mature spliceosomes. EMBO J 20:2553-63 (2001) doi:10.1093/emboj/20.10.2553
Koh MY et al. Hypoxia-associated factor, a novel E3-ubiquitin ligase, binds and ubiquitinates hypoxia-inducible factor 1alpha, leading to its oxygen-independent degradation. Mol Cell Biol 28:7081-95 (2008) doi:10.1128/MCB.00773-08
Vertegaal AC et al. A proteomic study of SUMO-2 target proteins. J Biol Chem 279:33791-8 (2004) doi:10.1074/jbc.M404201200
